Regulon: SO2282 regulon
Organism: Shewanella piezotolerans WP3
Source: RegPrecise 3
Regulator type: Transcription factor
Size: 2 genes in 2 operons
Method: comparative genomics reconstruction; positions are relative to the first gene's start codon
Biological process: Metabolite transport
Regulator family: GntR/MocR
Regulator locus tag: swp_1877
Regulog: SO2282 - Shewanellaceae

Regulated operons:
Operon PF01810
  Sites: AATTGTACC-(1)-ATGACAATA at -224 (score 8.1); AATTGTATG-(0)-CGTACAATA at -145 (score 8.1)
  PF01810 (swp_1879): Transporter, LysE family
Operon SO2282
  Sites: TATTGTACG-(0)-CATACAATT at -19 (score 8.1); TATTGTCAT-(1)-GGTACAATT at 59 (score 8.1)
  SO2282 (swp_1877): Transcriptional regulator, GntR family
